Pyrimidinones
Homo sapiens, Comparative Toxicogenomics Database, MeSH D011744

Pyrimidinones binds to protein:
- HCAR2 (PMID 20724150)

Interactions in context:
- Pyrimidinones binds to and results in decreased activity of CASR protein (PMID 20507089)
